Folpet: biotransformation pathway (enviPath, EAWAG-SOIL)

Folpet underwent rapid degradation in soil at temperatures of 20 and 25°C under laboratory aerobic conditions with a DT50 of 0.2 to 4.3 days. The significant metabolites phthalimide, phthalamic acid and phthalic acid were observed, but levels of these compounds rapidly declined. For the degradation of folpet under aerobic conditions at lower temperatures a corresponding DT50 value at 10?C was measured to be 3.8 days in a silt loam soil (corresponding value at 20°C was 0.8 days). In the study of Crowe 2001, radioactivity associated with the non-extractable soil fraction (bound residue) is ultimately degraded to CO2 and experimental evidence for this is provided, for example, by the clay loam soil. In this soil, the bound residue fraction represented the only significant pool of radioactivity in the soil after 4 days and therefore this fraction must be considered the source of radioactivity from which the increasing levels of carbon dioxide observed between 4 and 30 days were generated. Aniline is not formed as a metabolite of folpet in soil under aerobic conditions and therefore the effect on soil humic acids need not be considered.

Transformation steps:
1. C1=CC2=C(C=C1)C(=O)N(C2=O)SC(Cl)(Cl)Cl => Phtalimide (C1=CC2=C(C=C1)C(=O)NC2=O); rule SMIRKS [#6:1](=[#8:2])-[#7:3]-[#16]-[#6](-[#17])(-[#17])(-[#17])>>[#6:1](=[#8:2])-[#7:3]
2. Phtalimide (C1=CC2=C(C=C1)C(=O)NC2=O) => Phthalamic acid (C1=CC(=C(C=C1)C(=O)O)C(=O)N); rule bt0067-4013 SMIRKS [H:5][#7:1](-[#6,#7:7])-[#6:3](-[#1,#6:6])=[O:4]>>[#8-]-[#6:3](-[#1,#6:6])=[O:4].[H:5][#7:1]-[#6,#7:7]
3. Phthalamic acid (C1=CC(=C(C=C1)C(=O)O)C(=O)N) => Phthalic acid (C1=CC(=C(C=C1)C(=O)O)C(=O)O); rule bt0027-3456 SMIRKS [#6:5]-[#6:1]([#7;AH2])=[O:4]>>[#6:5]-[#6:1](-[#8-])=[O:4]
4. Phthalic acid (C1=CC(=C(C=C1)C(=O)O)C(=O)O) => CO2 (C(=O)=O)